MNXR142820: Dolichyl-phosphate-mannose-glycolipid alpha-mannosyltransferase (uterus)

Reaction: Dolichol phosphate, human uterine homolog (MNXM1107956) + (alpha-D-Mannosyl)8-beta-D-mannosyl-diacetylchitobiosyldiphosphodolichol, human uterine homolog (MNXM9458) = Dolichyl phosphate D-mannose (MNXM2667) + (alpha-D-Mannosyl)7-beta-D-mannosyl-diacetylchitobiosyldiphosphodolichol, human uterine homolog (MNXM9456)
Not balanced or not checked.
Compounds:
- Dolichol phosphate, human uterine homolog (MNXM1107956; biggM:dolp_U), C25H43O4P, charge -2, SMILES CC(C)=CCC/C(C)=C/CC/C(C)=C/CC/C(C)=C\CCC(C)CCOP(=O)([O-])[O-]
- (alpha-D-Mannosyl)8-beta-D-mannosyl-diacetylchitobiosyldiphosphodolichol, human uterine homolog (MNXM9458; biggM:m8mpdol_U), C95H162N2O62P2, charge 0, SMILES CC(C)=CCC/C(C)=C/CC/C(C)=C/CC/C(C)=C/CCC(C)CCOP(=O)(O)OP(=O)(O)O[C@H]1O[C@H](CO)[C@@H](O[C@@H]2O[C@H](CO)[C@@H](O[C@@H]3O[C@H](CO[C@H]4O[C@H](CO[C@H]5O[C@H](CO)[C@@H](O)[C@H](O)[C@@H]5O[C@H]5O[C@H](CO)[C@@H](O)[C@H](O)[C@@H]5O)[C@@H](O)[C@H](O[C@H]5O[C@H](CO)[C@@H](O)[C@H](O)[C@@H]5O[C@H]5O[C@H](CO)[C@@H](O)[C@H](O)[C@@H]5O)[C@@H]4O)[C@@H](O)[C@H](O[C@H]4O[C@H](CO)[C@@H](O)[C@H](O)[C@@H]4O[C@H]4O[C@H](CO)[C@@H](O)[C@H](O)[C@@H]4O[C@H]4O[C@H](CO)[C@@H](O)[C@H](O)[C@@H]4O)[C@@H]3O)[C@H](O)[C@H]2N=C(C)O)[C@H](O)[C@H]1N=C(C)O
- Dolichyl phosphate D-mannose (MNXM2667; sabiorkM:6903), C31H55O9P, charge 0, SMILES CC(C)=CCC/C(C)=C/CC/C(C)=C/CC/C(C)=C\CCC(C)CCOP(=O)(O)O[C@@H]1O[C@H](CO)[C@@H](O)[C@H](O)[C@@H]1O
- (alpha-D-Mannosyl)7-beta-D-mannosyl-diacetylchitobiosyldiphosphodolichol, human uterine homolog (MNXM9456; biggM:m7mpdol_U)

The same reaction in each source database:
- BiGG DOLPMT4_Uer (Dolichyl-phosphate-mannose-glycolipid alpha-mannosyltransferase (uterus)): H+ + 0.1 Dolichol phosphate, human uterine homolog + 0.1 (alpha-D-Mannosyl)8-beta-D-mannosyl-diacetylchitobiosyldiphosphodolichol, human uterine homolog = 0.1 Dolichyl phosphate D-mannose, human uterine homolog + 0.1 (alpha-D-Mannosyl)7-beta-D-mannosyl-diacetylchitobiosyldiphosphodolichol, human uterine homolog
